Organism: Streptococcus pyogenes serotype M1

Sub-pathway: N-formimidoyl-L-glutamate from L-histidine
Step 1 of 3: Histidine ammonia-lyase, gene hutH (SPy_2089), UniProt P58083, EC 4.3.1.3
  L-histidine = trans-urocanate + NH4(+) [RHEA:21232]
  Location: Cytoplasm
  Evidence for the pathway: by sequence model
Step 3 of 3: Imidazolonepropionase, gene hutI (SPy_2081), UniProt P58080, EC 3.5.2.7
  4-imidazolone-5-propanoate + H2O = N-formimidoyl-L-glutamate [RHEA:23660]
  Cofactors: Zn(2+), Fe(3+)
  Location: Cytoplasm
  Evidence for the pathway: by sequence model

Sub-pathway: L-glutamate from N-formimidoyl-L-glutamate (hydrolase route)
Step 1 of 1: Formimidoylglutamase, gene hutG (SPy_2090), UniProt Q99XQ9, EC 3.5.3.8
  N-formimidoyl-L-glutamate + H2O = formamide + L-glutamate [RHEA:22492]
  Cofactors: Mn(2+)
  Evidence for the pathway: by sequence model

Sub-pathway: L-glutamate from N-formimidoyl-L-glutamate (transferase route)
Step 1 of 1: Glutamate formimidoyltransferase, gene M5005_Spy1772, UniProt Q99XR4, EC 2.1.2.5, 6.3.3.2
  (6S)-5-formyl-5,6,7,8-tetrahydrofolate + L-glutamate = N-formyl-L-glutamate + (6S)-5,6,7,8-tetrahydrofolate + H(+) [RHEA:23240] PMID:20952389
  5-formimidoyltetrahydrofolate + L-glutamate = N-formimidoyl-L-glutamate + (6S)-5,6,7,8-tetrahydrofolate [RHEA:15097] PMID:20952389
  (6S)-5-formyl-5,6,7,8-tetrahydrofolate + ATP = (6R)-5,10-methenyltetrahydrofolate + ADP + phosphate [RHEA:10488] PMID:20952389
  Location: Cytoplasm
  Function: Catalyzes the transfer of the formyl group from N-formylglutamate to tetrahydrofolate (THF) to yield 5-formyltetrahydrofolate (5-CHO-THF) and glutamate (Glu). The triglutamate form of 5-CHO-THF (5-CHO-THF-Glu3) can also be used as substrate. It can also catalyze the transfer of the formimino group from N-formiminoglutamate to tetrahydrofolate (THF) to yield 5-formiminotetrahydrofolate (5-NH=CH-THF) and glutamate (Glu). It can replace YgfA to catalyze the irreversible ATP-dependent transformation of 5-CHO-THF to form 5,10-methenyltetrahydrofolate (5,10-CH=THF).

Pathway: L-histidine degradation into L-glutamate (amino-acid degradation) in Streptococcus pyogenes serotype M1.
